Organism: Homo sapiens
Source: PanglaoDB, organ

Members (237):
ACADVL, ACKR3, ACTG2, ADGRD1, AGER, AGR2, ALKBH7, ALOX15, ANLN, ANO1, ANPEP, ANXA11, APOA1, AQP3, AR, BACE2, BCL2, BCL3, BMI1, BMP7, BNIP3, BOK, BRCA1, C2, CALB2, CAPN1, CCL20, CD2, CD24, CDH1, CDH3, CDKL1, CDKN2A, CDKN3, CDON, CEACAM1, CEACAM5, CKAP2, CKAP2L, CLDN1, COBLL1, CRLS1, CRYBA1, CTNNB1, CTSE, CXCL10, CXCL17, CXCL8, DEFB1, DES
DGAT2, DKK3, DLX5, DNPH1, DPP4, DPP7, DUSP23, DUSP5, ECT2, EFEMP1, EHF, ELF3, EMILIN2, EPCAM, EXO1, F5, FBXO32, FBXO33, FERMT1, FGF1, FLNC, FMO2, FMO5, FMOD, FOXA1, FRAS1, FZD1, FZD6, GABRP, GATA2, GBP2, GGT1, GPA33, GSTA3, GSTT1, GUCA2A, GYPC, HAS2, HBEGF, HEBP2, HIRIP3, HMMR, ICAM1, IFI16, IL17RE, IL1R1, ILK, INCENP, IRF6, ITGA1
ITGA2, ITGA3, ITGA4, ITGA5, ITGAL, ITGB4, ITGB6, ITPR2, IVL, KCNAB1, KIF15, KIF20B, KIF23, KLK1, KLK10, KLK3, KNL1, KRT1, KRT13, KRT14, KRT15, KRT16, KRT17, KRT2, KRT23, KRT3, KRT5, KRT6A, KRT6B, KRT7, KRT72, LAMB3, LAMC2, LGALS4, LGALS7B, LOX, LRRN4, LTF, LYPD8, ME1, ME2, MECOM, MEDAG, METTL5, MIR22HG, MMP23B, MMP7, MSLN, MSX1, MT1E
MT1L, MT1X, MUC1, MUC13, MUC16, MUC17, MUC3A, MUC5AC, MYLK, NKD1, NNMT, NPR1, NRP2, OCLN, OPTN, OSR1, P04918, P2RX7, P97805, PAQR5, PCSK6, PGR, PHGR1, PIGR, PKHD1L1, PKP3, PLA2G4A, PLAU, PLEKHS1, PLP2, PRC1, PRG4, PROM1, PSCA, PTGS2, Q8BZ89, Q8CG16, Q9CQK8, Q9ERQ3, Q9Z2F2, RAB13, RAB38, RAI14, RARRES1, RARRES2, RASL11A, RND1, RNF128, RSPO1, S100A14
SCGB1A1, SCNN1A, SCNN1B, SCNN1D, SCNN1G, SEC23B, SELENBP1, SERINC2, SFN, SFRP5, SI, SLC16A3, SLC25A37, SLC25A48, SLC46A2, SPHK1, SPRR1B, SPTSSB, SRSF4, ST3GAL1, ST6GAL1, SULF1, SYCN, THBD, THRSP, TM4SF20, TMEM14A, TP63, TSPAN1, TSPAN8, TSTD1, TTR, TWSG1, TYMP, VSIG2, WT1, ZFP42

Category: Epithelium